Possible Homo sapiens genes, matched automatically to the figure's text: GABPA, NFE2L2, HMOX1, BAX, CRK, MAPK14, MAPK1, AIMP2, GRAP2, AHSA1, POLDIP2, MAPK11, MAPK12, MAPK13, CCNA1, CCNA2, CDKN1A, TCEAL1, NSG1, H3P16

Caption: A possible anticancer pathway of HO-1 in neuroblastoma cells. The figure shows different pathways induced by NRF2 action on HO-1. All pathways converge through the stress of other factors, such as the splitting of the heme group and the release of Fe + ions, the arrest of the cell cycle with induction of p21 or through BAX and classic apoptosis. This figure was drawn using the software CorelDraw and the vector image bank of Servier Medical Art (http://smart.servier.com/). Servier Medical Art by Servier is licensed under a Creative Commons Attribution 3.0 Unported License (https://creativecommons.org/licenses/by/3.0/).
Paper: Heme Oxygenase-1 in Central Nervous System Malignancies. Giuseppe Sferrazzo, et al. J Clin Med. 2020 May;9(5):1562. PMC7290325, F3
Pathway figure: Possible anticancer pathway of HO-1 in neuroblastoma cells
